Pathway: pentose phosphate pathway
Organism: Spinacia oleracea (Spinach)

Class: Carbohydrate degradation

Member: Transketolase, chloroplastic, UniProt O20250, EC 2.2.1.1
  D-sedoheptulose 7-phosphate + D-glyceraldehyde 3-phosphate = aldehydo-D-ribose 5-phosphate + D-xylulose 5-phosphate [RHEA:10508] PMID:8980496
  Cofactors: Mg(2+), Ca(2+), Mn(2+), Co(2+), thiamine diphosphate
  Location: Plastid, chloroplast thylakoid membrane
  Function: Catalyzes the transfer of a two-carbon ketol group from a ketose donor to an aldose acceptor, via a covalent intermediate with the cofactor thiamine pyrophosphate (PubMed:8980496). Catalyzes the reversible transfer of a two-carbon ketol group from fructose-6-phosphate or sedoheptulose-7-phosphate to glyceraldehyde-3-phosphate to yield xylulose-5-phosphate and erythrose-4-phosphate or ribose-5-phosphate, respectively (PubMed:8980496).
  Evidence for the pathway: curator inference

Sub-pathway: D-ribulose 5-phosphate from D-glucose 6-phosphate (oxidative stage)
Step 1 of 3: Glucose-6-phosphate 1-dehydrogenase, chloroplastic, gene G6PD, UniProt O24357, EC 1.1.1.49
  D-glucose 6-phosphate + NADP(+) = 6-phospho-D-glucono-1,5-lactone + NADPH + H(+) [RHEA:15841]
  Regulation: Regulated by metabolites. Post-translationally inactivated by cysteine-mediated redox modification via the ferredoxin-thioredoxin system in the light and this avoids futile cycles with photosynthetic CO2 fixation (By similarity).
  Location: Plastid, chloroplast
  Function: Catalyzes the rate-limiting step of the oxidative pentose-phosphate pathway, which represents a route for the dissimilation of carbohydrates besides glycolysis. The main function of this enzyme is to provide reducing power (NADPH) and pentose phosphates for fatty acid and nucleic acid synthesis which are involved in membrane synthesis and cell division.
  Evidence for the pathway: curator inference
Step 3 of 3: 6-phosphogluconate dehydrogenase, decarboxylating 1, gene pgdC, UniProt Q94KU1, EC 1.1.1.44
  6-phospho-D-gluconate + NADP(+) = D-ribulose 5-phosphate + CO2 + NADPH [RHEA:10116]
  Location: Cytoplasm
Step 3 of 3: 6-phosphogluconate dehydrogenase, decarboxylating 2, chloroplastic, gene pgdP, UniProt Q94KU2, EC 1.1.1.44
  6-phospho-D-gluconate + NADP(+) => D-ribulose 5-phosphate + CO2 + NADPH [RHEA:10116] PMID:11322889
  Location: Plastid, chloroplast
  Function: Catalyzes the oxidative decarboxylation of 6-phosphogluconate to ribulose 5-phosphate and CO(2), with concomitant reduction of NADP to NADPH.
  Evidence for the pathway: curator inference
